A compound

## Properties
Formula: C8H8O7
Exact mass: 216.0270
Mol weight: 216.14

## Reactions
3-O-Methylgallate + Oxygen <=> this compound (R09272, EC 1.13.11.8, 1.13.11.-)
this compound + H2O <=> (1E)-4-Oxobut-1-ene-1,2,4-tricarboxylate + Methanol (R09273)
this compound <=> 2-Pyrone-4,6-dicarboxylate + Methanol (R09274)

## Pathways
Aminobenzoate degradation (map00627)
Microbial metabolism in diverse environments (map01120)

This compound is 4-Carboxy-2-hydroxy-6-methoxy-6-oxohexa-2,4-dienoate.
KEGG compound C18345

## Cross-references
PubChem: 124489019
